A human gene variant entry

Variations
  mutations; OmimVar: 300697

Networks
  Mitophagy (nt06536)

Diseases
  X-linked syndromic intellectual developmental disorder (H00658)

This variant is HUWE1 mutation.
KEGG variant 10075v1, Homo sapiens
Type: Loss of function
Gene: HUWE1  HECT, UBA and WWE domain containing E3 ubiquitin protein ligase 1

References
  Giles AC and Grill B. Roles of the HUWE1 ubiquitin ligase in nervous system development, function and disease. Neural Dev 15:6 (2020) PMID:32336296
